Regulated entity: PLIN2
Type: protein
Organism: Homo sapiens
Identifier: Q99541
Protein name: Perilipin-2

Curated causal relations that act on it:
- PPARA (Peroxisome proliferator-activated receptor alpha) increases the expression of PLIN2 by transcriptional regulation (indirect).
  Evidence (PMID 17150915; Homo sapiens, Caki-1 cell): To investigate the intimate function of PPARalpha in the kidney, we analyzed the target gene expression in human metastatic renal cell carcinoma cell line, Caki-1, using small interfering RNA (siRNA) against PPARalpha and real-time RT-PCR methods. We found that some selected genes (long-chain fatty-acid-CoA ligase (FACL1), carnitine palmitoyltransferase 1A (CPT1A), adipose differentiation-related protein (ADRP) and aquaporin 3 (AQP3)) were down-regulated by PPARalpha siRNA.
- CHKA (Choline kinase alpha) destabilizes PLIN2 by phosphorylation at Tyr232 (TKLHSRAyQQALSRV).
  Evidence (PMID 34929314; Homo sapiens, glioblastoma cell): In addition, as a protein kinase, CHKalpha2 phosphorylates PLIN2 at Tyrosine 232 and PLIN3 at Tyrosine 251. Phosphorylated PLIN2 and PLIN3 are separated from lipid droplets and degraded by Hsc70-mediated autophagy, thereby promoting lipid droplet lipolysis, fatty acid oxidation and glioblastoma growth